Regulated entity: DSPP
Type: protein
Organism: Homo sapiens
Identifier: Q9NZW4
Protein name: Dentin sialophosphoprotein

Curated causal relations that act on it:
- DMTF1 (Cyclin-D-binding Myb-like transcription factor 1) increases the expression of DSPP by transcriptional regulation.
  Evidence (PMID 23349460): In addition, our in vitro analyses showed that DMP1 and its 57-kDa C-terminal fragment significantly up-regulated the Dspp promoter activities in a mesenchymal cell line.